manganese chloride (part 2 of 21)
Homo sapiens, Comparative Toxicogenomics Database, MeSH C025340

- [[sodium arsenite results in increased abundance of Arsenic] co-treated with [manganese chloride results in increased abundance of Manganese]] results in increased expression of ANKRD6 mRNA (PMID 39836092)
- [manganese chloride results in increased abundance of Manganese] which results in increased expression of ANKS6 mRNA (PMID 39836092)
- [[sodium arsenite results in increased abundance of Arsenic] co-treated with [manganese chloride results in increased abundance of Manganese]] results in decreased expression of ANPEP mRNA (PMID 39836092)
- [[sodium arsenite results in increased abundance of Arsenic] co-treated with [manganese chloride results in increased abundance of Manganese]] results in increased expression of ANTXR2 mRNA (PMID 39836092)
- [[sodium arsenite results in increased abundance of Arsenic] co-treated with [manganese chloride results in increased abundance of Manganese]] results in decreased expression of ANXA11 mRNA (PMID 39836092)
- [[sodium arsenite results in increased abundance of Arsenic] co-treated with [manganese chloride results in increased abundance of Manganese]] results in decreased expression of ANXA2R mRNA (PMID 39836092)
- [[sodium arsenite results in increased abundance of Arsenic] co-treated with [manganese chloride results in increased abundance of Manganese]] results in decreased expression of ANXA6 mRNA (PMID 39836092)
- [manganese chloride results in increased abundance of Manganese] which results in increased expression of ANXA7 mRNA (PMID 39836092)
- [[sodium arsenite results in increased abundance of Arsenic] co-treated with [manganese chloride results in increased abundance of Manganese]] results in increased expression of ANXA7 mRNA (PMID 39836092)
- [[sodium arsenite results in increased abundance of Arsenic] co-treated with [manganese chloride results in increased abundance of Manganese]] results in decreased expression of ANXA8 mRNA (PMID 39836092)
- [manganese chloride results in increased abundance of Manganese] which results in increased expression of AOX1 mRNA (PMID 39836092)
- [[sodium arsenite results in increased abundance of Arsenic] co-treated with [manganese chloride results in increased abundance of Manganese]] results in increased expression of AOX1 mRNA (PMID 39836092)
- [[sodium arsenite results in increased abundance of Arsenic] co-treated with [manganese chloride results in increased abundance of Manganese]] results in decreased expression of AP1S3 mRNA (PMID 39836092)
- [manganese chloride results in increased abundance of Manganese] which results in decreased expression of AP2A2 mRNA (PMID 39836092)
- [[sodium arsenite results in increased abundance of Arsenic] co-treated with [manganese chloride results in increased abundance of Manganese]] results in decreased expression of AP2A2 mRNA (PMID 39836092)
- [[sodium arsenite results in increased abundance of Arsenic] co-treated with [manganese chloride results in increased abundance of Manganese]] results in decreased expression of AP4E1 mRNA (PMID 39836092)
- [[sodium arsenite results in increased abundance of Arsenic] co-treated with [manganese chloride results in increased abundance of Manganese]] results in increased expression of AP4S1 mRNA (PMID 39836092)
- [[sodium arsenite results in increased abundance of Arsenic] co-treated with [manganese chloride results in increased abundance of Manganese]] results in decreased expression of APAF1 mRNA (PMID 39836092)
- [manganese chloride results in increased abundance of Manganese] which results in decreased expression of APOA5 mRNA (PMID 39836092)
- [[sodium arsenite results in increased abundance of Arsenic] co-treated with [manganese chloride results in increased abundance of Manganese]] results in decreased expression of APOBEC3B mRNA (PMID 39836092)
- [[sodium arsenite results in increased abundance of Arsenic] co-treated with [manganese chloride results in increased abundance of Manganese]] results in decreased expression of APOBEC3F mRNA (PMID 39836092)
- [[sodium arsenite results in increased abundance of Arsenic] co-treated with [manganese chloride results in increased abundance of Manganese]] results in increased expression of APOL2 mRNA (PMID 39836092)
- [manganese chloride results in increased abundance of Manganese] which results in increased expression of ARFIP1 mRNA (PMID 39836092)
- [manganese chloride results in increased abundance of Manganese] which results in decreased expression of ARFRP1 mRNA (PMID 39836092)
- [[sodium arsenite results in increased abundance of Arsenic] co-treated with [manganese chloride results in increased abundance of Manganese]] results in decreased expression of ARFRP1 mRNA (PMID 39836092)
- [manganese chloride results in increased abundance of Manganese] which results in decreased expression of ARG2 mRNA (PMID 39836092)
- [manganese chloride results in increased abundance of Manganese] which results in decreased expression of ARGLU1 mRNA (PMID 39836092)
- [[sodium arsenite results in increased abundance of Arsenic] co-treated with [manganese chloride results in increased abundance of Manganese]] results in decreased expression of ARGLU1 mRNA (PMID 39836092)
- [[sodium arsenite results in increased abundance of Arsenic] co-treated with [manganese chloride results in increased abundance of Manganese]] results in decreased expression of ARHGAP12 mRNA (PMID 39836092)
- [[sodium arsenite results in increased abundance of Arsenic] co-treated with [manganese chloride results in increased abundance of Manganese]] results in decreased expression of ARHGAP23 mRNA (PMID 39836092)
- [[sodium arsenite results in increased abundance of Arsenic] co-treated with [manganese chloride results in increased abundance of Manganese]] results in decreased expression of ARHGAP28 mRNA (PMID 39836092)
- [[sodium arsenite results in increased abundance of Arsenic] co-treated with [manganese chloride results in increased abundance of Manganese]] results in decreased expression of ARHGAP29 mRNA (PMID 39836092)
- [[sodium arsenite results in increased abundance of Arsenic] co-treated with [manganese chloride results in increased abundance of Manganese]] results in decreased expression of ARHGDIB mRNA (PMID 39836092)
- [[sodium arsenite results in increased abundance of Arsenic] co-treated with [manganese chloride results in increased abundance of Manganese]] results in decreased expression of ARHGEF39 mRNA (PMID 39836092)
- [[sodium arsenite results in increased abundance of Arsenic] co-treated with [manganese chloride results in increased abundance of Manganese]] results in decreased expression of ARHGEF40 mRNA (PMID 39836092)
- [[sodium arsenite results in increased abundance of Arsenic] co-treated with [manganese chloride results in increased abundance of Manganese]] results in increased expression of ARHGEF7 mRNA (PMID 39836092)
- [manganese chloride results in increased abundance of Manganese] which results in decreased expression of ARID1A mRNA (PMID 39836092)
- [manganese chloride results in increased abundance of Manganese] which results in increased expression of ARID3A mRNA (PMID 39836092)
- [[sodium arsenite results in increased abundance of Arsenic] co-treated with [manganese chloride results in increased abundance of Manganese]] results in decreased expression of ARL3 mRNA (PMID 39836092)
- [manganese chloride results in increased abundance of Manganese] which results in increased expression of ARL4C mRNA (PMID 39836092)
- [[sodium arsenite results in increased abundance of Arsenic] co-treated with [manganese chloride results in increased abundance of Manganese]] results in increased expression of ARL4C mRNA (PMID 39836092)
- [[sodium arsenite results in increased abundance of Arsenic] co-treated with [manganese chloride results in increased abundance of Manganese]] results in increased expression of ARL4D mRNA (PMID 39836092)
- [[sodium arsenite results in increased abundance of Arsenic] co-treated with [manganese chloride results in increased abundance of Manganese]] results in increased expression of ARL5A mRNA (PMID 39836092)
- [manganese chloride results in increased abundance of Manganese] which results in increased expression of ARL5B mRNA (PMID 39836092)
- [manganese chloride results in increased abundance of Manganese] which results in decreased expression of ARMC9 mRNA (PMID 39836092)
- [[sodium arsenite results in increased abundance of Arsenic] co-treated with [manganese chloride results in increased abundance of Manganese]] results in decreased expression of ARMC9 mRNA (PMID 39836092)
- [[sodium arsenite results in increased abundance of Arsenic] co-treated with [manganese chloride results in increased abundance of Manganese]] results in increased expression of ARMCX3 mRNA (PMID 39836092)
- [manganese chloride results in increased abundance of Manganese] which results in increased expression of ARMCX5 mRNA (PMID 39836092)
- [[sodium arsenite results in increased abundance of Arsenic] co-treated with [manganese chloride results in increased abundance of Manganese]] results in increased expression of ARMCX5 mRNA (PMID 39836092)
- [manganese chloride results in increased abundance of Manganese] which results in decreased expression of ARMH3 mRNA (PMID 39836092)
- [[sodium arsenite results in increased abundance of Arsenic] co-treated with [manganese chloride results in increased abundance of Manganese]] results in decreased expression of ARMH3 mRNA (PMID 39836092)
- [manganese chloride results in increased abundance of Manganese] which results in decreased expression of ARPC3 mRNA (PMID 39836092)
- [[sodium arsenite results in increased abundance of Arsenic] co-treated with [manganese chloride results in increased abundance of Manganese]] results in decreased expression of ARRDC1 mRNA (PMID 39836092)
- [manganese chloride results in increased abundance of Manganese] which results in increased expression of ARRDC1-AS1 mRNA (PMID 39836092)
- [manganese chloride results in increased abundance of Manganese] which results in increased expression of ARRDC4 mRNA (PMID 39836092)
- [[sodium arsenite results in increased abundance of Arsenic] co-treated with [manganese chloride results in increased abundance of Manganese]] results in increased expression of ARRDC4 mRNA (PMID 39836092)
- [manganese chloride results in increased abundance of Manganese] which results in decreased expression of ARSB mRNA (PMID 39836092)
- [manganese chloride results in increased abundance of Manganese] which results in increased expression of AS3MT mRNA (PMID 39836092)
- [[sodium arsenite results in increased abundance of Arsenic] co-treated with [manganese chloride results in increased abundance of Manganese]] results in increased expression of AS3MT mRNA (PMID 39836092)
- [manganese chloride results in increased abundance of Manganese] which results in increased expression of ASAH1 mRNA (PMID 39836092)
- [manganese chloride results in increased abundance of Manganese] which results in increased expression of ASAH2 mRNA (PMID 39836092)
- [[sodium arsenite results in increased abundance of Arsenic] co-treated with [manganese chloride results in increased abundance of Manganese]] results in increased expression of ASAH2 mRNA (PMID 39836092)
- [manganese chloride results in increased abundance of Manganese] which results in increased expression of ASAH2B mRNA (PMID 39836092)
- [[sodium arsenite results in increased abundance of Arsenic] co-treated with [manganese chloride results in increased abundance of Manganese]] results in increased expression of ASAH2B mRNA (PMID 39836092)
- [[sodium arsenite results in increased abundance of Arsenic] co-treated with [manganese chloride results in increased abundance of Manganese]] results in decreased expression of ASAP3 mRNA (PMID 39836092)
- [[sodium arsenite results in increased abundance of Arsenic] co-treated with [manganese chloride results in increased abundance of Manganese]] results in increased expression of ASB6 mRNA (PMID 39836092)
- [manganese chloride results in increased abundance of Manganese] which results in increased expression of ASB7 mRNA (PMID 39836092)
- [[sodium arsenite results in increased abundance of Arsenic] co-treated with [manganese chloride results in increased abundance of Manganese]] results in increased expression of ASB7 mRNA (PMID 39836092)
- [manganese chloride results in increased abundance of Manganese] which results in increased expression of ASF1A mRNA (PMID 39836092)
- [[sodium arsenite results in increased abundance of Arsenic] co-treated with [manganese chloride results in increased abundance of Manganese]] results in increased expression of ASF1A mRNA (PMID 39836092)
- [manganese chloride results in increased abundance of Manganese] which results in decreased expression of ASF1B mRNA (PMID 39836092)
- [[sodium arsenite results in increased abundance of Arsenic] co-treated with [manganese chloride results in increased abundance of Manganese]] results in decreased expression of ASF1B mRNA (PMID 39836092)
- [[sodium arsenite results in increased abundance of Arsenic] co-treated with [manganese chloride results in increased abundance of Manganese]] results in decreased expression of ASIC1 mRNA (PMID 39836092)
- [[sodium arsenite results in increased abundance of Arsenic] co-treated with [manganese chloride results in increased abundance of Manganese]] results in increased expression of ASNS mRNA (PMID 39836092)
- [[sodium arsenite results in increased abundance of Arsenic] co-treated with [manganese chloride results in increased abundance of Manganese]] results in decreased expression of ASRGL1 mRNA (PMID 39836092)
- [manganese chloride results in increased abundance of Manganese] which results in decreased expression of ASXL2 mRNA (PMID 39836092)
- [[sodium arsenite results in increased abundance of Arsenic] co-treated with [manganese chloride results in increased abundance of Manganese]] results in decreased expression of ASXL2 mRNA (PMID 39836092)
- [manganese chloride results in increased abundance of Manganese] which results in increased expression of ATAD3B mRNA (PMID 39836092)
- [[sodium arsenite results in increased abundance of Arsenic] co-treated with [manganese chloride results in increased abundance of Manganese]] results in increased expression of ATAD3B mRNA (PMID 39836092)
- [manganese chloride results in increased abundance of Manganese] which results in increased expression of ATF1 mRNA (PMID 39836092)
- [[sodium arsenite results in increased abundance of Arsenic] co-treated with [manganese chloride results in increased abundance of Manganese]] results in increased expression of ATF4 mRNA (PMID 39836092)
- [[sodium arsenite results in increased abundance of Arsenic] co-treated with [manganese chloride results in increased abundance of Manganese]] results in decreased expression of ATF7IP2 mRNA (PMID 39836092)
- [manganese chloride results in increased abundance of Manganese] which results in increased expression of ATG10 mRNA (PMID 39836092)
- [[sodium arsenite results in increased abundance of Arsenic] co-treated with [manganese chloride results in increased abundance of Manganese]] results in decreased expression of ATG10 mRNA (PMID 39836092)
- [[sodium arsenite results in increased abundance of Arsenic] co-treated with [manganese chloride results in increased abundance of Manganese]] results in increased expression of ATG12 mRNA (PMID 39836092)
- [[sodium arsenite results in increased abundance of Arsenic] co-treated with [manganese chloride results in increased abundance of Manganese]] results in increased expression of ATG16L1 mRNA (PMID 39836092)
- [manganese chloride results in increased abundance of Manganese] which results in decreased expression of ATG2B mRNA (PMID 39836092)
- [[sodium arsenite results in increased abundance of Arsenic] co-treated with [manganese chloride results in increased abundance of Manganese]] results in increased expression of ATG4A mRNA (PMID 39836092)
- [[sodium arsenite results in increased abundance of Arsenic] co-treated with [manganese chloride results in increased abundance of Manganese]] results in decreased expression of ATG7 mRNA (PMID 39836092)
- [[sodium arsenite results in increased abundance of Arsenic] co-treated with [manganese chloride results in increased abundance of Manganese]] results in decreased expression of ATL3 mRNA (PMID 39836092)
- [manganese chloride results in increased abundance of Manganese] which results in decreased expression of ATM mRNA (PMID 39836092)
- [[sodium arsenite results in increased abundance of Arsenic] co-treated with [manganese chloride results in increased abundance of Manganese]] results in decreased expression of ATM mRNA (PMID 39836092)
- [manganese chloride results in increased abundance of Manganese] which results in decreased expression of ATP11B mRNA (PMID 39836092)
- [manganese chloride results in increased abundance of Manganese] which results in decreased expression of ATP11C mRNA (PMID 39836092)
- [[sodium arsenite results in increased abundance of Arsenic] co-treated with [manganese chloride results in increased abundance of Manganese]] results in decreased expression of ATP11C mRNA (PMID 39836092)
- [manganese chloride results in increased abundance of Manganese] which results in decreased expression of ATP2A3 mRNA (PMID 39836092)
- [[sodium arsenite results in increased abundance of Arsenic] co-treated with [manganese chloride results in increased abundance of Manganese]] results in decreased expression of ATP2A3 mRNA (PMID 39836092)
- [manganese chloride results in increased abundance of Manganese] which results in decreased expression of ATP2B4 mRNA (PMID 39836092)
- [[sodium arsenite results in increased abundance of Arsenic] co-treated with [manganese chloride results in increased abundance of Manganese]] results in decreased expression of ATP2B4 mRNA (PMID 39836092)
- [[sodium arsenite results in increased abundance of Arsenic] co-treated with [manganese chloride results in increased abundance of Manganese]] results in increased expression of ATP2C1 mRNA (PMID 39836092)
- [[sodium arsenite results in increased abundance of Arsenic] co-treated with [manganese chloride results in increased abundance of Manganese]] results in increased expression of ATP6V0A2 mRNA (PMID 39836092)
- [manganese chloride results in increased abundance of Manganese] which results in increased expression of ATP6V0B mRNA (PMID 39836092)
- [[sodium arsenite results in increased abundance of Arsenic] co-treated with [manganese chloride results in increased abundance of Manganese]] results in increased expression of ATP6V0B mRNA (PMID 39836092)
- [[sodium arsenite results in increased abundance of Arsenic] co-treated with [manganese chloride results in increased abundance of Manganese]] results in increased expression of ATP6V0C mRNA (PMID 39836092)
- [manganese chloride results in increased abundance of Manganese] which results in increased expression of ATP6V0E2 mRNA (PMID 39836092)
- [[sodium arsenite results in increased abundance of Arsenic] co-treated with [manganese chloride results in increased abundance of Manganese]] results in increased expression of ATP6V1E1 mRNA (PMID 39836092)
- [manganese chloride results in increased abundance of Manganese] which results in increased expression of ATP6V1G1 mRNA (PMID 39836092)
- [[sodium arsenite results in increased abundance of Arsenic] co-treated with [manganese chloride results in increased abundance of Manganese]] results in increased expression of ATP6V1G1 mRNA (PMID 39836092)
- [[sodium arsenite results in increased abundance of Arsenic] co-treated with [manganese chloride results in increased abundance of Manganese]] results in increased expression of ATP6V1H mRNA (PMID 39836092)
- [manganese chloride results in increased abundance of Manganese] which results in increased expression of ATP8B1 mRNA (PMID 39836092)
- [manganese chloride results in increased abundance of Manganese] which results in decreased expression of ATP8B2 mRNA (PMID 39836092)
- [manganese chloride results in increased abundance of Manganese] which results in decreased expression of ATP8B3 mRNA (PMID 39836092)
- [[sodium arsenite results in increased abundance of Arsenic] co-treated with [manganese chloride results in increased abundance of Manganese]] results in decreased expression of ATP8B3 mRNA (PMID 39836092)
- [manganese chloride results in increased abundance of Manganese] which results in decreased expression of ATP9B mRNA (PMID 39836092)
- [[sodium arsenite results in increased abundance of Arsenic] co-treated with [manganese chloride results in increased abundance of Manganese]] results in decreased expression of ATRAID mRNA (PMID 39836092)
- [manganese chloride results in increased abundance of Manganese] which results in decreased expression of ATRN mRNA (PMID 39836092)
- [[sodium arsenite results in increased abundance of Arsenic] co-treated with [manganese chloride results in increased abundance of Manganese]] results in decreased expression of ATXN1 mRNA (PMID 39836092)
- [[sodium arsenite results in increased abundance of Arsenic] co-treated with [manganese chloride results in increased abundance of Manganese]] results in decreased expression of ATXN10 mRNA (PMID 39836092)
- [manganese chloride results in increased abundance of Manganese] which results in increased expression of AUNIP mRNA (PMID 39836092)
- [[sodium arsenite results in increased abundance of Arsenic] co-treated with [manganese chloride results in increased abundance of Manganese]] results in increased expression of AURKAIP1 mRNA (PMID 39836092)
- [[sodium arsenite results in increased abundance of Arsenic] co-treated with [manganese chloride results in increased abundance of Manganese]] results in decreased expression of AURKB mRNA (PMID 39836092)
- [[sodium arsenite results in increased abundance of Arsenic] co-treated with [manganese chloride results in increased abundance of Manganese]] results in increased expression of B3GALNT1 mRNA (PMID 39836092)
- [[sodium arsenite results in increased abundance of Arsenic] co-treated with [manganese chloride results in increased abundance of Manganese]] results in decreased expression of B3GALT2 mRNA (PMID 39836092)
- [manganese chloride results in increased abundance of Manganese] which results in increased expression of B4GALNT1 mRNA (PMID 39836092)
- [[sodium arsenite results in increased abundance of Arsenic] co-treated with [manganese chloride results in increased abundance of Manganese]] results in increased expression of B4GALT3 mRNA (PMID 39836092)
- [[sodium arsenite results in increased abundance of Arsenic] co-treated with [manganese chloride results in increased abundance of Manganese]] results in increased expression of B4GALT7 mRNA (PMID 39836092)
- [[sodium arsenite results in increased abundance of Arsenic] co-treated with [manganese chloride results in increased abundance of Manganese]] results in decreased expression of B9D1 mRNA (PMID 39836092)
- [[sodium arsenite results in increased abundance of Arsenic] co-treated with [manganese chloride results in increased abundance of Manganese]] results in increased expression of BAG2 mRNA (PMID 39836092)
- [manganese chloride results in increased abundance of Manganese] which results in increased expression of BAG3 mRNA (PMID 39836092)
- [[sodium arsenite results in increased abundance of Arsenic] co-treated with [manganese chloride results in increased abundance of Manganese]] results in increased expression of BAG3 mRNA (PMID 39836092)
- [[sodium arsenite results in increased abundance of Arsenic] co-treated with [manganese chloride results in increased abundance of Manganese]] results in increased expression of BAHD1 mRNA (PMID 39836092)
- [manganese chloride results in increased abundance of Manganese] which results in increased expression of BAIAP2 mRNA (PMID 39836092)
- [manganese chloride results in increased abundance of Manganese] which results in increased expression of BAIAP3 mRNA (PMID 39836092)
- [[sodium arsenite results in increased abundance of Arsenic] co-treated with [manganese chloride results in increased abundance of Manganese]] results in decreased expression of BAMBI mRNA (PMID 39836092)
- [[sodium arsenite results in increased abundance of Arsenic] co-treated with [manganese chloride results in increased abundance of Manganese]] results in decreased expression of BARD1 mRNA (PMID 39836092)
- [manganese chloride results in increased abundance of Manganese] which results in increased expression of BATF3 mRNA (PMID 39836092)
- [[sodium arsenite results in increased abundance of Arsenic] co-treated with [manganese chloride results in increased abundance of Manganese]] results in increased expression of BATF3 mRNA (PMID 39836092)
- [manganese chloride results in increased abundance of Manganese] which results in increased expression of BAX mRNA (PMID 39836092)
- NTF3 protein inhibits the reaction [[manganese chloride results in increased abundance of Manganese] which results in increased expression of BAX protein] (PMID 31676349)
- [[sodium arsenite results in increased abundance of Arsenic] co-treated with [manganese chloride results in increased abundance of Manganese]] results in increased expression of BAX mRNA (PMID 39836092)
- [manganese chloride results in increased abundance of Manganese] which results in decreased expression of BAZ2A mRNA (PMID 39836092)
- [manganese chloride results in increased abundance of Manganese] which results in increased expression of BAZ2B mRNA (PMID 39836092)
- [[sodium arsenite results in increased abundance of Arsenic] co-treated with [manganese chloride results in increased abundance of Manganese]] results in decreased expression of BBS4 mRNA (PMID 39836092)
- [[sodium arsenite results in increased abundance of Arsenic] co-treated with [manganese chloride results in increased abundance of Manganese]] results in decreased expression of BCAM mRNA (PMID 39836092)
- [manganese chloride results in increased abundance of Manganese] which results in increased expression of BCAS2 mRNA (PMID 39836092)
- [[sodium arsenite results in increased abundance of Arsenic] co-treated with [manganese chloride results in increased abundance of Manganese]] results in increased expression of BCAS2 mRNA (PMID 39836092)
- [manganese chloride results in increased abundance of Manganese] which results in increased expression of BCL10 mRNA (PMID 39836092)
- corynoxine B inhibits the reaction [manganese chloride promotes the reaction [BCL2 protein binds to BECN1 protein]] (PMID 30578841)
- manganese chloride promotes the reaction [BCL2 protein binds to BECN1 protein] (PMID 28856835, 30578841)
- [manganese chloride results in increased abundance of Manganese] which results in decreased expression of BCL2 mRNA (PMID 38503349)
- manganese chloride results in increased expression of and results in decreased phosphorylation of BCL2 protein (PMID 28856835)
- N-((3-(aminomethyl)phenyl)methyl)ethanimidamide inhibits the reaction [manganese chloride promotes the reaction [BCL2 protein binds to BECN1 protein]] (PMID 28856835)
- N-((3-(aminomethyl)phenyl)methyl)ethanimidamide inhibits the reaction [manganese chloride results in increased expression of and results in decreased phosphorylation of BCL2 protein] (PMID 28856835)
- N-((3-(aminomethyl)phenyl)methyl)ethanimidamide inhibits the reaction [manganese chloride results in increased nitrosation of BCL2 protein] (PMID 28856835)
- [manganese chloride results in increased abundance of Manganese] which results in decreased expression of BCL2L14 mRNA (PMID 39836092)
- [[sodium arsenite results in increased abundance of Arsenic] co-treated with [manganese chloride results in increased abundance of Manganese]] results in decreased expression of BCL2L14 mRNA (PMID 39836092)
- [[sodium arsenite results in increased abundance of Arsenic] co-treated with [manganese chloride results in increased abundance of Manganese]] results in increased expression of BCL9 mRNA (PMID 39836092)
- [[sodium arsenite results in increased abundance of Arsenic] co-treated with [manganese chloride results in increased abundance of Manganese]] results in decreased expression of BCL9L mRNA (PMID 39836092)
- [[sodium arsenite results in increased abundance of Arsenic] co-treated with [manganese chloride results in increased abundance of Manganese]] results in decreased expression of BCOR mRNA (PMID 39836092)
- [manganese chloride results in increased abundance of Manganese] which results in decreased expression of BCORL1 mRNA (PMID 39836092)
- [manganese chloride results in increased abundance of Manganese] which results in decreased expression of BDNF protein (PMID 32659473)
- [manganese chloride results in increased abundance of Manganese] which results in decreased expression of BDP1 mRNA (PMID 39836092)
- corynoxine B affects the reaction [manganese chloride affects the reaction [HMGB1 protein binds to BECN1 protein]] (PMID 30578841)
- manganese chloride affects the reaction [HMGB1 protein binds to BECN1 protein] (PMID 30578841)
- [manganese chloride results in increased abundance of Manganese] which results in decreased expression of BGN mRNA (PMID 39836092)
- [[sodium arsenite results in increased abundance of Arsenic] co-treated with [manganese chloride results in increased abundance of Manganese]] results in decreased expression of BGN mRNA (PMID 39836092)
- [[sodium arsenite results in increased abundance of Arsenic] co-treated with [manganese chloride results in increased abundance of Manganese]] results in decreased expression of BHLHE40 mRNA (PMID 39836092)
- [[sodium arsenite results in increased abundance of Arsenic] co-treated with [manganese chloride results in increased abundance of Manganese]] results in increased expression of BID mRNA (PMID 39836092)
